EC 1.14.15.30: 3-ketosteroid 9alpha-monooxygenase

Reaction catalysed:
- androsta-1,4-diene-3,17-dione + 2 reduced [2Fe-2S]-[ferredoxin] + O2 + 2 H(+) = 9alpha-hydroxyandrosta-1,4-diene-3,17-dione + 2 oxidized [2Fe-2S]-[ferredoxin] + H2O
Other names: 3-ketosteroid 9alpha-hydroxylase
Comments:
- The enzyme is involved in the cholesterol degradation pathway of several bacterial pathogens, such as Mycobacterium tuberculosis.
- It forms a two-component system with a ferredoxin reductase (KshB).
- The enzyme contains a Rieske-type iron-sulfur center and non-heme iron.
- The product of the enzyme is unstable, and spontaneously converts to 3-hydroxy-9,10-seconandrost-1,3,5(10)-triene-9,17-dione.
- Formerly EC 1.14.13.142.
Class: Oxidoreductases (EC 1.-.-.-) > Acting on paired donors, with incorporation or reduction of molecular oxygen. The oxygen incorporated need not be derived from O2 (EC 1.14.-.-) > With reduced iron-sulfur protein as one donor, and incorporation of one atom of oxygen (EC 1.14.15.-)
Rhea reactions: androsta-1,4-diene-3,17-dione + 2 reduced [2Fe-2S]-[ferredoxin] + O2 + 2 H(+) = 9alpha-hydroxyandrosta-1,4-diene-3,17-dione + 2 oxidized [2Fe-2S]-[ferredoxin] + H2O (RHEA:32199)
Cofactors recorded on its proteins: [2Fe-2S] cluster (10), Fe cation (6), FAD (4)
Pathways recorded on its proteins:
- Lipid metabolism; steroid biosynthesis (5)
- Steroid metabolism; cholesterol degradation (2)

Swiss-Prot proteins (10 in 4 organisms):
- Mycobacterium tuberculosis (strain ATCC 25618 / H37Rv): kshA (P71875), hmp (P9WJ93)
- Mycobacterium tuberculosis (strain CDC 1551 / Oshkosh): hmp (P9WJ92)
- Mycolicibacterium smegmatis (strain ATCC 700084 / mc(2)155) (Mycobacterium smegmatis): kshA (A0R4R3), kshB (A0R525)
- Rhodococcus rhodochrous: kshA (F1CMX0), kshA (F1CMX8), kshA (B6V6V5), kshA (F1CMY8), kshB (B6V6V6)
